Set: EHLTING_BDM_8H_DN
Species: Arabidopsis thaliana
Database: PlantGSEA
Description: DBM-downregulated by 8hr responsive signal tranduction components (protein kinases, transcription factors, and 26S proteasome components (TableS2b PubmedID:18400103)

Background Plants are exposed to attack from a large variety of herbivores. Feeding insects can induce substantial changes of the host plant transcriptome. Arabidopsis thaliana has been established as a relevant system for the discovery of genes associated with response to herbivory, including genes for specialized (i.e. secondary) metabolism as well as genes involved in plant-insect defence signalling.Results Using a 70-mer oligonulceotide microarray covering 26,090 gene-specific elements, we monitored changes of the Arabidopsis leaf transcriptome in response to feeding by diamond back moth (DBM; Plutella xylostella) larvae. Analysis of samples from a time course of one hour to 24 hours following onset of DBM feeding revealed almost three thousand (2,881) array elements (including 2,671 genes with AGI annotations) that were differentially expressed (>2-fold; p[t-test] < 0.05) of which 1,686 also changed more than twofold in expression between at least two time points of the time course with p(ANOVA) < 0.05. While the majority of these transcripts were up-regulated within 8 h upon onset of insect feeding relative to untreated controls, cluster analysis identified several distinct temporal patterns of transcriptome changes. Many of the DBM-induced genes fall into ontology groups annotated as stress response, secondary metabolism and signalling. Among DBM-induced genes associated with plant signal molecules or phytohormones, genes associated with octadecanoid signalling were clearly overrepresented. We identified a substantial number of differentially expressed genes associated with signal transduction in response to DBM feeding, and we compared there expression profiles with those of previously reported transcriptome responses induced by other insect herbivores, specifically Pieris rapae, Frankliniella occidentalis, Bemisia tabaci,Myzus persicae, and Brevicoryne brassicae. Conclusion Arabidopsis responds to feeding DBM larvae with a drastic reprogramming of the transcriptome, which has considerable overlap with the response induced by other insect herbivores. Based on a meta-analysis of microarray Data we identified groups of transcription factors that are either affected by NA forms of biotic or abiotic stress including DBM feeding or, alternatively, were responsive to DBM herbivory but not to most other forms of stress
Authors: Liming Lai and Xijin Ge
Collection: Literature

Genes (102):
- MYC4 (Basic helix-loop-helix (bHLH) DNA-binding family protein)
- CRK8 (cysteine-rich RECEPTOR-like kinase)
- AT5G08139 (RING/U-box superfamily protein)
- AT1G69990 (Leucine-rich repeat protein kinase family protein)
- NAC066 (NAC domain protein 66)
- EIL3 (ETHYLENE-INSENSITIVE3-like 3)
- AT3G18773 (RING/U-box superfamily protein)
- AT3G10910 (RING/U-box superfamily protein)
- THE1 (protein kinase family protein)
- AGL87 (AGAMOUS-like 87)
- SRF3 (STRUBBELIG-receptor family 3)
- AT4G39050 (Kinesin motor family protein)
- HDG2 (homeodomain GLABROUS 2)
- UBC10 (ubiquitin-conjugating enzyme 10)
- BZIP61 (Basic-leucine zipper (bZIP) transcription factor family protein)
- MYB16 (myb domain protein 16)
- MYB29 (myb domain protein 29)
- SRF4 (STRUBBELIG-receptor family 4)
- FRK1 (FLG22-induced receptor-like kinase 1)
- BBX15 (B-box type zinc finger protein with CCT domain-containing protein)
- MPK12 (mitogen-activated protein kinase 12)
- ESE3 (Integrase-type DNA-binding superfamily protein)
- AT4G01460 (basic helix-loop-helix (bHLH) DNA-binding superfamily protein)
- AT3G47020 (F-box and associated interaction domains-containing protein)
- CRK32 (cysteine-rich RLK (RECEPTOR-like protein kinase) 32)
- AT3G01490 (Protein kinase superfamily protein)
- AT4G25400 (basic helix-loop-helix (bHLH) DNA-binding superfamily protein)
- AT5G22920 (CHY-type/CTCHY-type/RING-type Zinc finger protein)
- ICE1 (basic helix-loop-helix (bHLH) DNA-binding superfamily protein)
- BBX14 (B-box type zinc finger protein with CCT domain-containing protein)
- AT2G29250 (Concanavalin A-like lectin protein kinase family protein)
- AGL97 (AGAMOUS-like 97)
- FMA (basic helix-loop-helix (bHLH) DNA-binding superfamily protein)
- PSY1R (Leucine-rich receptor-like protein kinase family protein)
- AT5G53540 (P-loop containing nucleoside triphosphate hydrolases superfamily protein)
- AT5G06490 (RING/U-box superfamily protein)
- AT4G01930 (Cysteine/Histidine-rich C1 domain family protein)
- AT1G66490 (F-box and associated interaction domains-containing protein)
- EPR1 (Homeodomain-like superfamily protein)
- AT1G66320 (F-box/RNI-like superfamily protein)
- AT4G12150 (RING/U-box superfamily protein)
- PERK6 (Protein kinase superfamily protein)
- XBAT35 (uncharacterized protein)
- AT1G23390 (Kelch repeat-containing F-box family protein)
- HAT14 (homeobox leucine zipper protein)
- AT1G77200 (Integrase-type DNA-binding superfamily protein)
- AT1G67800 (Copine (Calcium-dependent phospholipid-binding protein) family)
- NGA2 (AP2/B3-like transcriptional factor family protein)
- AT3G49040 (F-box/FBD/LRR protein)
- PERK14 (Protein kinase superfamily protein)
- AT1G54820 (Protein kinase superfamily protein)
- AT5G61590 (Integrase-type DNA-binding superfamily protein)
- HAT1 (Homeobox-leucine zipper protein 4 (HB-4) / HD-ZIP protein)
- BBX17 (B-box type zinc finger protein with CCT domain-containing protein)
- GRH1 (GRR1-like protein 1)
- AT4G36590 (MADS-box transcription factor family protein)
- AT3G57800 (basic helix-loop-helix (bHLH) DNA-binding superfamily protein)
- AT5G61350 (Protein kinase superfamily protein)
- WAK5 (wall associated kinase 5)
- PRK4 (Leucine-rich repeat protein kinase family protein)
- HEC2 (basic helix-loop-helix (bHLH) DNA-binding superfamily protein)
- LOV1 (NB-ARC domain-containing disease resistance protein)
- COL3 (CONSTANS-like 3)
- LECRKA4.3 (lectin receptor kinase a4.3)
- TT16 (K-box region and MADS-box transcription factor family protein)
- AT4G02760 (RNI-like superfamily protein)
- NEK6 (serine/threonine-protein kinase NEK5)
- RR5 (response regulator 5)
- SKIP3 (SKP1 interacting partner 3)
- AT3G19390 (Granulin repeat cysteine protease family protein)
- HB-2 (homeobox protein 2)
- AT3G28620 (Zinc finger, C3HC4 type (RING finger) family protein)
- MYB60 (myb domain protein 60)
- CRK42 (cysteine-rich RLK (RECEPTOR-like protein kinase) 42)
- AT2G21380 (Kinesin motor family protein)
- DOT3 (Phototropic-responsive NPH3 family protein)
- HOL1 (HARMLESS TO OZONE LAYER 1)
- AT2G34000 (RING/U-box superfamily protein)
- AT4G01270 (RING/U-box superfamily protein)
- MEKK3 (MAPK/ERK kinase kinase 3)
- GAI (GRAS family transcription factor family protein)
- AT5G38670 (Galactose oxidase/kelch repeat superfamily protein)
- HBI1 (basic helix-loop-helix (bHLH) DNA-binding superfamily protein)
- BEE2 (BR enhanced expression 2)
- CIPK20 (CBL-interacting protein kinase 20)
- AT4G27300 (S-locus lectin protein kinase family protein)
- STY1 (Lateral root primordium (LRP) protein-like protein)
- WRKY6 (WRKY family transcription factor)
- AT5G59260 (Concanavalin A-like lectin protein kinase family protein)
- AT3G49030 (FBD, F-box and Leucine Rich Repeat domains containing protein)
- WRKY60 (WRKY DNA-binding protein 60)
- ANL2 (Homeobox-leucine zipper family protein / lipid-binding START domain-containing protein)
- GATA7 (GATA transcription factor 7)
- NF-YB1 (nuclear factor Y, subunit B1)
- HAT3 (homeobox-leucine zipper protein 3)
- BZIP34 (Basic-leucine zipper (bZIP) transcription factor family protein)
- AT1G71520 (Integrase-type DNA-binding superfamily protein)
- AT3G28040 (Leucine-rich receptor-like protein kinase family protein)
- AT1G64210 (Leucine-rich repeat protein kinase family protein)
- CES101 (lectin protein kinase family protein)
- AT5G24240 (phosphatidylinositol 4-kinase gamma-like protein)
- AT5G48990 (Galactose oxidase/kelch repeat superfamily protein)
